Compound: (-)-Catechin
KEGG compound C14079

[Properties]
Formula: C15H14O6
Exact mass: 290.0790
Mol weight: 290.27

[Classification]
Phytochemical compounds > Flavonoids > Flavonoids > Flavan 3-ols

[Cross-references]
CAS: 18829-70-4
PubChem: 854316
ChEBI: 33992
KNApSAcK: C00008808
PDB-CCD: M5O[PDBj]
NIKKAJI: J21.708E
